(R)-adrenaline + O2 + H2O = (R)-3,4-dihydroxymandelaldehyde + methylamine + H2O2
Rhea reaction RHEA:51168

Participants:
- (R)-adrenaline [(R)-adrenaline(1+)]: CHEBI:71406; formula C9H14NO3, charge 1; SMILES C[NH2+]C[C@H](O)c1ccc(O)c(O)c1
- O2 [dioxygen]: CHEBI:15379; formula O2, charge 0; SMILES O=O
- H2O [water]: CHEBI:15377; formula H2O, charge 0; SMILES O
- (R)-3,4-dihydroxymandelaldehyde: CHEBI:180943; formula C8H8O4, charge 0; SMILES O=C[C@H](O)c1ccc(O)c(O)c1
- methylamine [methylammonium]: CHEBI:59338; formula CH6N, charge 1; SMILES C[NH3+]
- H2O2 [hydrogen peroxide]: CHEBI:16240; formula H2O2, charge 0; SMILES OO
Reaction SMILES (left to right): C[NH2+]C[C@H](O)C1=CC(O)=C(O)C=C1.O=O.[H]O[H]>>[H]C(=O)[C@H](O)C1=CC(O)=C(O)C=C1.C[NH3+].[H]OO[H]
Status: approved, chemically balanced.
Gene Ontology function: GO:0097621 monoamine oxidase activity
Cross-references: MetaCyc RXN-10908; KEGG R02919
Specific form of: a secondary aliphatic amine + O2 + H2O = a primary amine + an aldehyde + H2O2 (RHEA:26414)

Enzymes curated in Swiss-Prot (18 proteins, 11 organisms):
- Homo sapiens (Human): MAOA, Amine oxidase [flavin-containing] A (P21397; experimental; PMID:20493079); MAOB, Amine oxidase [flavin-containing] B (P27338; experimental; PMID:20493079)
- Rattus norvegicus (Rat): Maob, Amine oxidase [flavin-containing] B (P19643; experimental; PMID:20493079); Maoa, Amine oxidase [flavin-containing] A (P21396; experimental; PMID:20493079)
- Bos taurus (Bovine): MAOA, Amine oxidase [flavin-containing] A (P21398; by similarity); MAOB, Amine oxidase [flavin-containing] B (P56560; by similarity)
- Canis lupus familiaris (Dog) (Canis familiaris): MAOA, Amine oxidase [flavin-containing] A (P58027; by similarity); MAOB, Amine oxidase [flavin-containing] B (Q7YRB7; by similarity)
- Cavia porcellus (Guinea pig): MAOB, Amine oxidase [flavin-containing] B (P58028; by similarity)
- Danio rerio (Zebrafish) (Brachydanio rerio): mao, Amine oxidase [flavin-containing] (Q6NSN2; by similarity)
- Equus caballus (Horse): MAOA, Amine oxidase [flavin-containing] A (Q5NU32; by similarity)
- Mus musculus (Mouse): Maoa, Amine oxidase [flavin-containing] A (Q64133; by similarity); Maob, Amine oxidase [flavin-containing] B (Q8BW75; by similarity)
- Ovis aries (Sheep): MAOA, Amine oxidase [flavin-containing] A (O18851; by similarity)
- Pongo abelii (Sumatran orangutan) (Pongo pygmaeus abelii): MAOA, Amine oxidase [flavin-containing] A (Q5RE60; by similarity); MAOB, Amine oxidase [flavin-containing] B (Q5RE98; by similarity)
- Sus scrofa (Pig): MAOB, Amine oxidase [flavin-containing] B (Q6PLK3; by similarity); MAOA, Amine oxidase [flavin-containing] A (Q6Q2J0; by similarity)

Literature: PMID:29637260, PMID:28836294, PMID:20493079
